Organism: Bos taurus
Type: enzyme
General function: Involved in prostaglandin E receptor activity
Specific function: Receptor for prostaglandin E2 (PGE2). The activity of this receptor is mediated by G(s) proteins that stimulate adenylate cyclase. Has a relaxing effect on smooth muscle. May play an important role in regulating renal hemodynamics, intestinal epithelial transport, adrenal aldosterone secretion, and uterine function (By similarity).

## Associated metabolites
Aldosterone; Adenosine monophosphate; Epinephrine; Prostaglandin E2

Protein: Prostaglandin E2 receptor EP4 subtype (gene PTGER4, UniProt Q8MJ08, BMDBP01608)